Organism: Homo sapiens

Regulation collected from pathway and interaction resources:
1. CSNK2A1 (Casein kinase II subunit alpha) activates [this gene product] [HINT, PhosphoSite, SIGNOR, iPTMnet; PMID 29999490, 32707033, 25064736]
2. ATM (Serine-protein kinase ATM) acts on [this gene product] [SPIKE; PMID 17525332]
3. CDK1 (Cyclin-dependent kinase 1) acts on [this gene product] [HPRD, NetworKIN, PhosphoSite, iPTMnet, phosphoELM; PMID 17570479]
4. CSNK2A2 (Casein kinase II subunit alpha') acts on [this gene product] [HPRD, PhosphoPoint; PMID 10982400]
5. Signalling regulators without a cited paper, each acts on [this gene product]: CDK2 [HPRD, PhosphoSite, iPTMnet, phosphoELM]
6. Phosphorylation at Ser156 by CDK1 [HPRD, PhosphoSite, phosphoELM]
7. Phosphorylation at Thr210 by CSNK2A1 [PhosphoSite, SIGNOR; PMID 25064736]
8. Phosphorylation at Ser582 by CDK2 [HPRD, PhosphoSite, phosphoELM]
9. Phosphorylation at Ser583 by CDK1 [HPRD, PhosphoSite, phosphoELM]; CDK2 [HPRD, PhosphoSite, phosphoELM]
10. Phosphorylation at Ser982 by CDK2 [HPRD, PhosphoSite]
11. Phosphorylation at Thr983 by CDK1 [HPRD, PhosphoSite, phosphoELM]; CDK2 [HPRD, PhosphoSite, phosphoELM]
12. Binding partners, no direction known: ARRB1 [HINT, IntAct, SPIKE; PMID 17353931, 17620599]; ARRB2 [HINT, IntAct, SPIKE; PMID 17353931, 17620599]; PCNA [HPRD, SPIKE; PMID 12171929, 16189514]

Intercellular roles and location: intracellular

Target: TCOF1
Identifier: Q13428
Protein name: Treacle protein